EC 1.1.1.B47: succinate semialdehyde reductase (NADPH) (BRENDA)
Reaction: 4-hydroxybutanoate + NADP+ = succinate semialdehyde + NADPH + H+
Class: Oxidoreductases > Acting on the CH-OH group of donors > With NAD+ or NADP+ as acceptor
Synonyms: At3g25530, AtGLYR1, Msed_1424, SSA, succinate semialdehyde reductase, succinic semialdehyde reductase, succinic semialdehyde reductase (NADPH)
BRENDA pathways: CO2 fixation in Crenarchaeota; glutamate and glutamine metabolism
KEGG pathways: Butanoate metabolism; Microbial metabolism in diverse environments
MetaCyc pathways: 3-hydroxypropanoate/4-hydroxybutanate cycle; 4-aminobutanoate degradation IV; 4-aminobutanoate degradation V; crotonyl-CoA/ethylmalonyl-CoA/hydroxybutyryl-CoA cycle (engineered); succinate fermentation to butanoate

Kockelkorn, D.; Fuchs, G. Malonic semialdehyde reductase, succinic semialdehyde reductase, and succinyl-coenzyme A reductase from Metallosphaera sedula: Enzymes of the autotrophic 3-hydroxypropionate/4-hydroxybutyrate cycle in Sulfolobales (2009), J. Bacteriol., 191, 6352-6362.
Organisms: Metallosphaera sedula, Metallosphaera sedula DSM 5348
Protein: Msed_1424 (A4YGN0) [Metallosphaera sedula, Metallosphaera sedula DSM 5348]
Natural substrates and products: succinate semialdehyde + NADPH + H+ -> 4-hydroxybutanoate + NADP+ (the enzyme participates in the 3-hydroxypropionate/4-hydroxybutyrate cycle, an autotrophic CO2 fixation pathway found in some thermoacidophilic archaea) [Metallosphaera sedula, Metallosphaera sedula DSM 5348]
Substrates and products: malonic semialdehyde, acetaldehyde, butyraldehyde, propionaldehyde, or glutaraldehyde do not serve as a substrate [Metallosphaera sedula, Metallosphaera sedula DSM 5348]; succinate semialdehyde + NADH + H+ -> 4-hydroxybutanoate + NAD+ (very low activity with NADH) [Metallosphaera sedula, Metallosphaera sedula DSM 5348]; succinate semialdehyde + NADPH + H+ -> 4-hydroxybutanoate + NADP+ [Metallosphaera sedula, Metallosphaera sedula DSM 5348]
Cofactors: NADPH [Metallosphaera sedula]
Metals and ions: no stimulation by Mg2+ or Mn2+ (below 5 mM), or Fe2+ (below 1 mM) [Metallosphaera sedula]; Zn2+ (the enzyme contains 1.9 mol of zinc per mol of enzyme monomer) [Metallosphaera sedula]
Inhibitors (-): no inhibition by malonic semialdehyde, acetaldehyde, butyraldehyde, propionaldehyde, or glutaraldehyde. Incubation with 10 mM EDTA for 16 h or with 100 mM EDTA for 1 h at temperatures up to 65°C does not inactivate the enzyme, nor does addition of 10 mM EDTA to the assay mixture inhibit enzyme activity [Metallosphaera sedula]
KM: 0.006 mM for NADPH (65°C, pH 7.9) [Metallosphaera sedula]; 0.052 mM for succinate semialdehyde (65°C, pH 7.9, cosubstrate: NADPH) [Metallosphaera sedula]; 0.18 mM for NADH (65°C, pH 7.9) [Metallosphaera sedula]
kcat: 440 s-1 for NADPH (65°C, pH 7.9) [Metallosphaera sedula]; 440 s-1 for succinate semialdehyde (65°C, pH 7.9) [Metallosphaera sedula]
Specific activity: 0.15 µmol/min/mg (cell extract, NADH-dependent reaction, 65°C, pH 7.9) [Metallosphaera sedula]; 1.4 µmol/min/mg (cell extract, NADPH-dependent reaction, 65°C, pH 7.9) [Metallosphaera sedula]; 700 µmol/min/mg (purified enzyme, NADPH-dependent reaction, 65°C, pH 7.9) [Metallosphaera sedula]
Function: metabolism (the enzyme participates in the 3-hydroxypropionate/4-hydroxybutyrate cycle, an autotrophic CO2 fixation pathway found in some thermoacidophilic archaea) [Metallosphaera sedula]
Source tissue: culture condition:autotrophically-grown cell (no activity in heterotrophically-grown cell) [Metallosphaera sedula]
Subunits: homodimer (2 * 40000, SDS-PAGE) [Metallosphaera sedula]
Molecular weight: 40000 Da (2 * 40000, SDS-PAGE) [Metallosphaera sedula]; 74000 Da (gel filtration) [Metallosphaera sedula]
pH optimum: 7 (at 20°C) [Metallosphaera sedula]; 7.5 (at 65°C) [Metallosphaera sedula]
pH range: 6.5-8 (at 65°C, half-maximal activity at pH 6.5 and at pH 8.0) [Metallosphaera sedula]; 6.9-8.4 (at 20°C, half-maximal activity at pH 6.9 and at pH 8.4) [Metallosphaera sedula]
Temperature optimum: 90 °C [Metallosphaera sedula]
Cloning: expression in Escherichia coli Rosetta 2(DE3) [Metallosphaera sedula]
Names used: Msed_1424 (locus name) [Metallosphaera sedula]; succinate semialdehyde reductase [Metallosphaera sedula]; succinic semialdehyde reductase [Metallosphaera sedula]; succinic semialdehyde reductase (NADPH) [Metallosphaera sedula]

Hoover, G.J.; Jorgensen, R.; Rochon, A.; Bajwa, V.S.; Merrill, A.R.; Shelp, B.J. Identification of catalytically important amino acid residues for enzymatic reduction of glyoxylate in plants (2013), Biochim. Biophys. Acta, 1834, 2663-2671.
Organisms: Arabidopsis thaliana
Protein: GLYR1 (Q9LSV0)
Reaction and mechanism: 4-hydroxybutanoate + NADP+ = succinate semialdehyde + NADPH + H+ (the enzyme performs an acid/base catalytic mechanism involving Lys170 as the general acid and a conserved active-site water molecule)
Natural substrates and products: the recombinant AtGLYR1 prefers NADPH over NADH and converts glyoxylate to glycolate, the enzyme has negligible hydroxypyruvate-dependent activity. Isozyme AtGLYR1 also converts succinic semialdehyde to gamma-hydroxybutyrate, albeit with much lower catalytic efficiency than for glyoxylate; succinic semialdehyde + NADPH + H+ -> 4-hydroxybutyrate + NADP+
Cofactors: recombinant AtGLYR1 prefers NADPH over NADH; NADP+; NADPH
KM: Michaelis-Menten kinetics, the activities of the mutant enzymes with succinic semialdehyde are generally too low for kinetic studies; 0.0022 mM for NADPH (pH 7.8, temperature not specified in the publication, recombinant wild-type enzyme, value determined with the use of a double beam spectrophotometer); 0.87 mM for Succinic semialdehyde (pH 7.8, temperature not specified in the publication, recombinant wild-type enzyme, value determined with the use of a double beam spectrophotometer)
kcat/KM: 11.6 mM-1 s-1 for Succinic semialdehyde (pH 7.8, temperature not specified in the publication, recombinant wild-type enzyme, value determined with the use of a double beam spectrophotometer)
Function: evolution (the primary sequence of cytosolic AtGLYR1 reveals several sequence elements that are consistent with the beta-HAD (beta-hydroxyacid dehydrogenase) protein family, sequence alignment of AtGLYR1 and beta-HAD family members, overview); identification of catalytically important amino acid residues for enzymatic reduction of glyoxylate in plants by bifunctional enzyme glyoxylate/succinic semialdehyde reductase 1, that converts both glyoxylate and succinic semialdehyde into their corresponding hydroxyacid equivalents. Residue Lys170 is essential for catalysis, Phe231, Asp239, Ser121 and Thr95 are more important in substrate binding than in catalysis, and Asn174 is more important in catalysis
Localisation: cytosol
Variants: D239A (site-directed mutagenesis); F231A (site-directed mutagenesis); K170A (site-directed mutagenesis, catalytically inactive mutant); K170E (site-directed mutagenesis, the mutant shows highly reduced kcat for glyoxylate compared to the wild-type); K170H (site-directed mutagenesis, the mutant shows highly reduced kcat for glyoxylate compared to the wild-type); K170R (site-directed mutagenesis, the mutant shows highly reduced kcat for glyoxylate compared to the wild-type); N174A (site-directed mutagenesis); S121A (site-directed mutagenesis); T95A (site-directed mutagenesis)
Subunits: enzyme domain structure analysis, overview
pH optimum: 7.8 (assay at)
Crystal structure: purified apo-enzyme, sitting drop vapor diffusion method, mixing of 0.002 ml of protein solution with 0.002 ml of reservoir solution containing 0.2 M calcium acetate hydrate, 20% PEG 3350, pH 6.5, 20°C, 6 weeks, X-ray diffraction structure determination and analysis at 2.1 A resolution, molecular replacement using a previously unrecognized member of the beta-HAD family, cytokine-like nuclear factor, structure
Cloning: gene GLYR1, recombinant expression of His6-tagged wild-type and mutant enzymes in Escherichia coli strain BL21 pLysS
Purification: recombinant His6-tagged wild-type and mutant enzymes from Escherichia coli strain BL21 pLysS by precipitation with 10% PEG 8000, and nickel affinity chromatography
Names used: At3g25530; AtGLYR1; SSA; succinic semialdehyde reductase